Organism: Homo sapiens
Source: CORUM
Cell line: LNCaP cells
Purification: two hybrid; coimmunoprecipitation
Reference: PMID 16161052

Subunits (2):
- GAK (cyclin G associated kinase): Cyclin-G-associated kinase
- AR (androgen receptor): Androgen receptor

Complex: AR-GAK complex
Functions: nucleus; response to testosterone; positive regulation of DNA-templated transcription; cellular response to steroid hormone stimulus
Disease: Using NHT tissue microarrays from patients who had undergone varying lengths of treatment prior to radical prostatectomy, it was shown that GAK expression increased significantly with prostate cancer progression to androgen independence.
Drugs: Using luciferase reporter gene experiments in PC3 cells and LNCaP cells, it was shown that (the non-FDA approved drug) Metribolone (R1881) increases the activity of the AR-GAK complex (PMID: 16161052).
